Organism: Streptococcus equi subsp. equi (strain 4047)

Sub-pathway: CTP from UDP
Step 2 of 2: CTP synthase, gene pyrG (SEQ_1945), UniProt C0M8K6, EC 6.3.4.2
  UTP + L-glutamine + ATP + H2O = CTP + L-glutamate + ADP + phosphate + 2 H(+) [RHEA:26426]
  L-glutamine + H2O = L-glutamate + NH4(+) [RHEA:15889]
  UTP + NH4(+) + ATP = CTP + ADP + phosphate + 2 H(+) [RHEA:16597]
  Regulation: Allosterically activated by GTP, when glutamine is the substrate; GTP has no effect on the reaction when ammonia is the substrate. The allosteric effector GTP functions by stabilizing the protein conformation that binds the tetrahedral intermediate(s) formed during glutamine hydrolysis. Inhibited by the product CTP, via allosteric rather than competitive inhibition.
  Evidence for the pathway: by sequence model

Pathway: CTP biosynthesis via de novo pathway (pyrimidine metabolism) in Streptococcus equi subsp. equi (strain 4047).
